Pathway figure: This mechanistic diagram illustrates the schematic representation of the molecular pathways by which hypoxia induces survival in liver cancer cells
Paper: Effect and mechanism of PYCR1 on biological function of hepatocellular carcinoma cells under hypoxia. Jiayi Guo, et al. Discov Oncol. 2025 Dec;16(NA). PMC12181541, F6

Caption: This mechanistic diagram illustrates the schematic representation of the molecular pathways by which hypoxia induces survival in liver cancer cells. Under hypoxic conditions, PYCR1 plays a dual role: (1) catalyzing the synthesis of proline, leading to a significant increase in intracellular proline levels; (2) regenerating NAD⁺ by consuming NADH, enhancing the critical NAD⁺/NADH ratio. The accumulation of proline and the increase in the NAD⁺/NADH ratio synergistically activate key pro-survival signaling pathways. Under hypoxia, PYCR1 activates the MAPK/ERK signaling pathway and the downstream STAT3 signaling pathway, leading to the enhancement of ERK phosphorylation activation (p-ERK) and STAT3 phosphorylation activation (p-STAT3). p-ERK and p-STAT3 serve as key effector molecules, ultimately converging and driving the enhanced survival capability of liver cancer cells, enabling them to survive under hypoxic stress
